Prothipendyl (INN)
KEGG drug D07313

Properties
* Formula: C16H19N3S
* Exact mass: 285.1300
* Mol weight: 285.41

Efficacy
* Neuroleptic

Classification
* Anatomical Therapeutic Chemical (ATC) classification > N NERVOUS SYSTEM > N05 PSYCHOLEPTICS > N05A ANTIPSYCHOTICS > N05AX Other antipsychotics > N05AX07 Prothipendyl

Comment
* Azaphenothiazine derivative
* ATC code: N05AX07
* Chemical structure group: DG00904

Cross-references
* CAS: 303-69-5
* PubChem: 51091650
* LigandBox: D07313
* J-GLOBAL: J5.491G
